zwi (ZFIN:ZDB-GENE-030131-8155)
Organism: Danio rerio
Type: Gene Ontology causal activity model

Other statements:
- zwi (located in myelin sheath) [PMID 19126863]